Curated chemical-gene interactions, Comparative Toxicogenomics Database (part 24 of 28)
Organism: Homo sapiens

- [the compound Chloride results in increased abundance of the compound] which results in decreased expression of ZNF185 mRNA (PMID 35301059)
- [the compound Chloride results in increased abundance of the compound] which results in increased expression of ZNF189 mRNA (PMID 35301059)
- [the compound Chloride results in increased abundance of the compound] which results in increased expression of ZNF200 mRNA (PMID 35301059)
- 2-bromopalmitate inhibits the reaction [[the compound Chloride results in increased abundance of the compound] which results in increased palmitoylation of ZNF207 protein] (PMID 38195004)
- [the compound Chloride results in increased abundance of the compound] which results in increased palmitoylation of ZNF207 protein (PMID 38195004)
- [the compound Chloride results in increased abundance of the compound] which results in increased expression of ZNF215 mRNA (PMID 35301059)
- [the compound Chloride results in increased abundance of the compound] which results in decreased expression of ZNF22 mRNA (PMID 35301059)
- [the compound Chloride results in increased abundance of the compound] which results in increased expression of ZNF223 mRNA (PMID 35301059)
- [the compound Chloride results in increased abundance of the compound] which results in increased expression of ZNF224 mRNA (PMID 35301059)
- [the compound Chloride results in increased abundance of the compound] which results in increased expression of ZNF234 mRNA (PMID 35301059)
- [the compound Chloride results in increased abundance of the compound] which results in decreased expression of ZNF236 mRNA (PMID 35301059)
- [the compound Chloride results in increased abundance of the compound] which results in increased expression of ZNF24 mRNA (PMID 35301059)
- [the compound Chloride results in increased abundance of the compound] which results in increased expression of ZNF257 mRNA (PMID 35301059)
- [the compound Chloride results in increased abundance of the compound] which results in increased expression of ZNF26 mRNA (PMID 35301059)
- [the compound Chloride results in increased abundance of the compound] which results in increased expression of ZNF263 mRNA (PMID 35301059)
- [the compound Chloride results in increased abundance of the compound] which results in increased expression of ZNF277 mRNA (PMID 35301059)
- [the compound Chloride results in increased abundance of the compound] which results in increased expression of ZNF283 mRNA (PMID 35301059)
- [the compound Chloride results in increased abundance of the compound] which results in increased expression of ZNF30 mRNA (PMID 35301059)
- [the compound Chloride results in increased abundance of the compound] which results in increased expression of ZNF316 mRNA (PMID 31738976)
- [the compound Chloride results in increased abundance of the compound] which results in decreased expression of ZNF318 mRNA (PMID 35301059)
- [the compound Chloride results in increased abundance of the compound] which results in increased expression of ZNF320 mRNA (PMID 35301059)
- [the compound Chloride results in increased abundance of the compound] which results in increased expression of ZNF326 mRNA (PMID 35301059)
- [the compound Chloride results in increased abundance of the compound] which results in increased expression of ZNF334 mRNA (PMID 35301059)
- [the compound Chloride results in increased abundance of the compound] which results in decreased expression of ZNF341 mRNA (PMID 35301059)
- [the compound Chloride results in increased abundance of the compound] which results in decreased expression of ZNF362 mRNA (PMID 35301059)
- [the compound Chloride results in increased abundance of the compound] which results in decreased expression of ZNF382 mRNA (PMID 35301059)
- [the compound Chloride results in increased abundance of the compound] which results in decreased expression of ZNF384 mRNA (PMID 35301059)
- [the compound Chloride results in increased abundance of the compound] which results in decreased expression of ZNF385C mRNA (PMID 35301059)
- [the compound Chloride results in increased abundance of the compound] which results in increased expression of ZNF410 mRNA (PMID 35301059)
- [the compound Chloride results in increased abundance of the compound] which results in increased expression of ZNF417 mRNA (PMID 35301059)
- [the compound Chloride results in increased abundance of the compound] which results in increased expression of ZNF44 mRNA (PMID 35301059)
- [the compound Chloride results in increased abundance of the compound] which results in increased expression of ZNF460 mRNA (PMID 35301059)
- [the compound Chloride results in increased abundance of the compound] which results in increased expression of ZNF486 mRNA (PMID 35301059)
- [the compound Chloride results in increased abundance of the compound] which results in increased expression of ZNF517 mRNA (PMID 35301059)
- [the compound Chloride results in increased abundance of the compound] which results in decreased expression of ZNF532 mRNA (PMID 35301059)
- [the compound Chloride results in increased abundance of the compound] which results in decreased expression of ZNF541 mRNA (PMID 35301059)
- [the compound Chloride results in increased abundance of the compound] which results in increased expression of ZNF547 mRNA (PMID 35301059)
- [the compound Chloride results in increased abundance of the compound] which results in increased expression of ZNF548 mRNA (PMID 35301059)
- [the compound Chloride results in increased abundance of the compound] which results in increased expression of ZNF557 mRNA (PMID 35301059)
- [the compound Chloride results in increased abundance of the compound] which results in increased expression of ZNF587 mRNA (PMID 35301059)
- [the compound Chloride results in increased abundance of the compound] which results in decreased expression of ZNF592 mRNA (PMID 35301059)
- [the compound Chloride results in increased abundance of the compound] which results in increased expression of ZNF610 mRNA (PMID 35301059)
- [the compound Chloride results in increased abundance of the compound] which results in increased expression of ZNF615 mRNA (PMID 35301059)
- [the compound Chloride results in increased abundance of the compound] which results in increased expression of ZNF627 mRNA (PMID 35301059)
- [the compound Chloride results in increased abundance of the compound] which results in decreased expression of ZNF652 mRNA (PMID 35301059)
- 2-bromopalmitate inhibits the reaction [[the compound Chloride results in increased abundance of the compound] which results in increased palmitoylation of ZNF670 protein] (PMID 38195004)
- [the compound Chloride results in increased abundance of the compound] which results in increased palmitoylation of ZNF670 protein (PMID 38195004)
- [the compound Chloride results in increased abundance of the compound] which results in increased expression of ZNF678 mRNA (PMID 35301059)
- [the compound Chloride results in increased abundance of the compound] which results in increased expression of ZNF680 mRNA (PMID 35301059)
- [the compound Chloride results in increased abundance of the compound] which results in increased expression of ZNF701 mRNA (PMID 35301059)
- [the compound Chloride results in increased abundance of the compound] which results in decreased expression of ZNF703 mRNA (PMID 35301059)
- [the compound Chloride results in increased abundance of the compound] which results in increased expression of ZNF721 mRNA (PMID 35301059)
- [the compound Chloride results in increased abundance of the compound] which results in increased expression of ZNF728 mRNA (PMID 35301059)
- [the compound Chloride results in increased abundance of the compound] which results in increased expression of ZNF766 mRNA (PMID 35301059)
- [the compound Chloride results in increased abundance of the compound] which results in increased expression of ZNF772 mRNA (PMID 35301059)
- [the compound Chloride results in increased abundance of the compound] which results in decreased expression of ZNF775 mRNA (PMID 35301059)
- [the compound Chloride results in increased abundance of the compound] which results in increased expression of ZNF780A mRNA (PMID 35301059)
- [the compound Chloride results in increased abundance of the compound] which results in increased expression of ZNF780B mRNA (PMID 35301059)
- [the compound Chloride results in increased abundance of the compound] which results in decreased expression of ZNF800 mRNA (PMID 35301059)
- 2-bromopalmitate inhibits the reaction [[the compound Chloride results in increased abundance of the compound] which results in increased palmitoylation of ZNF808 protein] (PMID 38195004)
- [the compound Chloride results in increased abundance of the compound] which results in increased palmitoylation of ZNF808 protein (PMID 38195004)
- [the compound Chloride results in increased abundance of the compound] which results in increased expression of ZNF81 mRNA (PMID 35301059)
- [the compound Chloride results in increased abundance of the compound] which results in decreased expression of ZNF827 mRNA (PMID 35301059)
- [the compound Chloride results in increased abundance of the compound] which results in decreased expression of ZNF831 mRNA (PMID 35301059)
- [the compound Chloride results in increased abundance of the compound] which results in increased expression of ZNF845 mRNA (PMID 35301059)
- [the compound Chloride results in increased abundance of the compound] which results in increased expression of ZNF846 mRNA (PMID 35301059)
- [the compound Chloride results in increased abundance of the compound] which results in increased expression of ZNF880 mRNA (PMID 35301059)
- [the compound Chloride results in increased abundance of the compound] which results in increased expression of ZNF888 mRNA (PMID 35301059)
- [the compound Chloride results in increased abundance of the compound] which results in increased expression of ZNG1C mRNA (PMID 35301059)
- [the compound Chloride results in increased abundance of the compound] which results in increased expression of ZNHIT3 mRNA (PMID 35301059)
- [the compound Chloride results in increased abundance of the compound] which results in decreased expression of ZPLD1 mRNA (PMID 35301059)
- [the compound Chloride results in increased abundance of the compound] which results in increased expression of ZSCAN29 mRNA (PMID 35301059)
- [the compound Chloride results in increased abundance of the compound] which results in decreased expression of ZSCAN4 mRNA (PMID 35301059)
- [the compound Chloride results in increased abundance of the compound] which results in increased expression of ZSCAN5A mRNA (PMID 35301059)
- [the compound Chloride results in increased abundance of the compound] which results in decreased expression of ZSWIM1 mRNA (PMID 35301059)
- [the compound Chloride results in increased abundance of the compound] which results in increased expression of ZSWIM3 mRNA (PMID 35301059)
- [the compound Chloride results in increased abundance of the compound] which results in decreased expression of ZSWIM6 mRNA (PMID 35301059)

Effects on cell and tissue processes:
- [the compound Chloride results in increased abundance of the compound] which affects adenine metabolic process, in Adipocytes, Cells, Cultured (PMID 35301059)
- [[the compound Chloride results in increased abundance of the compound] which affects adenine metabolic process] which results in decreased abundance of Adenine, in Adipocytes, Cells, Cultured (PMID 35301059)
- the compound results in decreased aerobic respiration, in Osteoblasts, Mitochondria (PMID 31756223)
- [MIR181A2 affects AIM2 inflammasome complex] inhibits the reaction [[the compound co-treated with Adenosine Triphosphate] results in increased expression of and results in increased secretion of IL1B protein], in THP-1 Cells, Macrophages (PMID 31463135)
- [the compound Chloride results in increased abundance of the compound] which affects alanine metabolic process, in THP-1 Cells, Macrophages (PMID 32917723)
- [[the compound Chloride results in increased abundance of the compound] which affects alanine metabolic process] which results in increased abundance of Alanine, in THP-1 Cells, Macrophages (PMID 32917723)
- PPARG protein inhibits the reaction [[[the compound Chloride results in increased abundance of the compound] which affects alanine metabolic process] which results in increased abundance of Alanine], in THP-1 Cells, Macrophages (PMID 32917723)
- ARL6 protein inhibits the reaction [[the compound Chloride results in increased abundance of the compound] which results in decreased alkaline phosphatase activity], in Bone Marrow, Mesenchymal Stem Cells, Cells, Cultured (PMID 32522577)
- [the compound Chloride results in increased abundance of the compound] which results in decreased alkaline phosphatase activity, in Bone Marrow, Mesenchymal Stem Cells, Cells, Cultured (PMID 32522577)
- [the compound Chloride results in increased abundance of the compound] which affects amino acid metabolic process, in Adipocytes, Cells, Cultured (PMID 35301059)
- [[the compound Chloride results in increased abundance of the compound] which affects amino acid metabolic process] which results in decreased abundance of Alanine, in Adipocytes, Cells, Cultured (PMID 35301059)
- [[the compound Chloride results in increased abundance of the compound] which affects amino acid metabolic process] which results in decreased abundance of Asparagine, in Adipocytes, Cells, Cultured (PMID 35301059)
- [[the compound Chloride results in increased abundance of the compound] which affects amino acid metabolic process] which results in decreased abundance of Glutamine, in Adipocytes, Cells, Cultured (PMID 35301059)
- [[the compound Chloride results in increased abundance of the compound] which affects amino acid metabolic process] which results in decreased abundance of Leucine, in Adipocytes, Cells, Cultured (PMID 35301059)
- [[the compound Chloride results in increased abundance of the compound] which affects amino acid metabolic process] which results in decreased abundance of Methionine analog, in Adipocytes, Cells, Cultured (PMID 35301059)
- [[the compound Chloride results in increased abundance of the compound] which affects amino acid metabolic process] which results in decreased abundance of Proline, in Adipocytes, Cells, Cultured (PMID 35301059)
- [[the compound Chloride results in increased abundance of the compound] which affects amino acid metabolic process] which results in decreased abundance of Tyrosine, in Adipocytes, Cells, Cultured (PMID 35301059)
- the compound affects angiogenesis, in Human Umbilical Vein Endothelial Cells (PMID 21425301)
- the compound results in increased apoptotic chromosome condensation, in Placenta, Cell Line (PMID 33559965)
- the compound results in increased apoptotic chromosome condensation, in Kidney Tubules, Proximal, Epithelial Cells, Cell Line, Transformed (PMID 35100813)
- necrostatin-1 inhibits the reaction [the compound results in increased apoptotic chromosome condensation], in Kidney Tubules, Proximal, Epithelial Cells, Cell Line, Transformed (PMID 35100813)
- benzoylcarbonyl-aspartyl-glutamyl-valyl-aspartyl-fluoromethyl ketone inhibits the reaction [the compound affects apoptotic DNA fragmentation], in U937 Cells (PMID 10970901)
- benzyloxycarbonyl-isoleucyl-glutamyl-threonyl-aspartic acid fluoromethyl ketone inhibits the reaction [the compound affects apoptotic DNA fragmentation], in U937 Cells (PMID 10970901)
- benzyloxycarbonyl-valyl-alanyl-aspartic acid analog inhibits the reaction [the compound affects apoptotic DNA fragmentation], in U937 Cells (PMID 10970901)
- Boc-D-FMK inhibits the reaction [the compound affects apoptotic DNA fragmentation], in U937 Cells (PMID 10970901)
- the compound results in increased apoptotic DNA fragmentation, in U937 Cells (PMID 10970901)
- Verapamil inhibits the reaction [the compound results in increased apoptotic DNA fragmentation], in U937 Cells (PMID 10970901)
- 2-(4-morpholinyl)-8-phenyl-4H-1-benzopyran-4-one inhibits the reaction [the compound results in increased apoptotic process], in Embryonic Stem Cells, Myocytes, Cardiac, Cells, Cultured (PMID 29993192)
- 2-(5-benzo(1,3)dioxol-5-yl-2-tert-butyl-3H-imidazol-4-yl)-6-methylpyridine hydrochloride inhibits the reaction [[the compound Chloride results in increased abundance of the compound] which results in increased apoptotic process], in Kidney Tubules, Proximal, Cell Line, Transformed (PMID 30804470)
- 4-(5-benzo(1,3)dioxol-5-yl-4-pyridin-2-yl-1H-imidazol-2-yl)benzamide inhibits the reaction [[the compound Chloride results in increased abundance of the compound] which results in increased apoptotic process], in Kidney Tubules, Proximal, Cell Line, Transformed (PMID 30804470)
- 7-methyl-5-(1-((3-(trifluoromethyl)phenyl)acetyl)-2,3-dihydro-1H-indol-5-yl)-7H-pyrrolo(2,3-d)pyrimidin-4-amine inhibits the reaction [[the compound Chloride results in increased abundance of the compound] which results in increased apoptotic process], in Hep G2 Cells (PMID 37300854)
- Acetylcysteine inhibits the reaction [[the compound Chloride results in increased abundance of the compound] which results in increased apoptotic process], in Hep G2 Cells (PMID 37300854)
- benzyloxycarbonylvalyl-alanyl-aspartyl fluoromethyl ketone inhibits the reaction [the compound results in increased apoptotic process], in Embryonic Stem Cells, Myocytes, Cardiac, Cells, Cultured (PMID 29993192)
- the compound affects apoptotic process, in Prostate, Cell Line (PMID 25227780)
- [the compound Chloride results in increased abundance of the compound] which results in increased apoptotic process, in U937 Cells (PMID 28949029)
- [the compound Chloride results in increased abundance of the compound] which results in increased apoptotic process, in Granulosa Cells, Cell Line, Tumor (PMID 33652105)
- [the compound Chloride results in increased abundance of the compound] which results in increased apoptotic process, in Placenta, Cell Line, Tumor (PMID 35384129)
- [the compound Chloride results in increased abundance of the compound] which results in increased apoptotic process, in Hep G2 Cells (PMID 37300854)
- [the compound Chloride results in increased abundance of the compound] which results in increased apoptotic process, in Kidney Tubules, Proximal, Cell Line, Transformed (PMID 30804470, 35413622)
- [the compound Chloride results in increased abundance of the compound] which results in increased apoptotic process, in THP-1 Cells, Macrophages (PMID 26370970)
- the compound results in increased apoptotic process, in Neurons, Cell Line, Tumor (PMID 23339468)
- the compound results in increased apoptotic process, in Human Umbilical Vein Endothelial Cells (PMID 22677345)
- the compound results in increased apoptotic process, in HEK293 Cells (PMID 21787653)
- the compound results in increased apoptotic process, in Placenta, Cell Line (PMID 33559965)
- the compound results in increased apoptotic process, in Kidney Tubules, Proximal, Epithelial Cells, Cell Line, Transformed (PMID 33857584)
- the compound results in increased apoptotic process, in Kidney Tubules, Proximal, Cell Line (PMID 35955783)
- the compound results in increased apoptotic process, in HCT116 Cells (PMID 28507149)
- the compound results in increased apoptotic process, in Embryonic Stem Cells, Myocytes, Cardiac, Cells, Cultured (PMID 29993192)
- the compound results in increased apoptotic process, in Granulosa Cells, Cell Line, Tumor (PMID 38290317)
- the compound results in increased apoptotic process, in Blood, Cells, Cultured (PMID 28595784)
- the compound results in increased apoptotic process, in Kidney Tubules, Proximal, Cell Line, Transformed (PMID 26912277)
- [cadmium sulfate results in increased abundance of the compound] which results in increased apoptotic process, in Bronchi, Epithelial Cells, Cell Line, Transformed (PMID 39725363)
- Catechin inhibits the reaction [the compound results in increased apoptotic process], in Embryonic Stem Cells, Myocytes, Cardiac, Cells, Cultured (PMID 29993192)
- DDIT3 protein affects the reaction [the compound results in increased apoptotic process], in Neurons, Cell Line, Tumor (PMID 23339468)
- entacapone inhibits the reaction [[cadmium sulfate results in increased abundance of the compound] which results in increased apoptotic process], in Bronchi, Epithelial Cells, Cell Line, Transformed (PMID 39725363)
- fenvalerate inhibits the reaction [[the compound Chloride results in increased abundance of the compound] which results in increased apoptotic process], in U937 Cells (PMID 28949029)
- GSTP1 protein inhibits the reaction [the compound results in increased apoptotic process], in HEK293 Cells (PMID 21787653)
- [Lead co-treated with the compound co-treated with Mercury co-treated with Copper co-treated with Zinc co-treated with Manganese co-treated with Chromium co-treated with Nickel] results in increased apoptotic process, in Hepatocytes, Cell Line (PMID 29115570)
- Luteolin inhibits the reaction [[Lead co-treated with the compound co-treated with Mercury co-treated with Copper co-treated with Zinc co-treated with Manganese co-treated with Chromium co-treated with Nickel] results in increased apoptotic process], in Hepatocytes, Cell Line (PMID 29115570)
- MIR16-2 mRNA affects the reaction [[the compound Chloride results in increased abundance of the compound] which results in increased apoptotic process], in Granulosa Cells, Cell Line, Tumor (PMID 33652105)
- MIR363 mRNA promotes the reaction [the compound results in increased apoptotic process], in Kidney Tubules, Proximal, Epithelial Cells, Cell Line, Transformed (PMID 33857584)
- MK 2206 affects the reaction [[the compound Chloride results in increased abundance of the compound] which results in increased apoptotic process], in Kidney Tubules, Proximal, Cell Line, Transformed (PMID 30804470)
- MT2A protein affects the reaction [the compound results in increased apoptotic process], in HCT116 Cells (PMID 28507149)
- MT2A protein affects the reaction [XAF1 protein affects the reaction [the compound results in increased apoptotic process]], in HCT116 Cells (PMID 28507149)
- MTF1 protein affects the reaction [the compound results in increased apoptotic process], in HCT116 Cells (PMID 28507149)
- PPARD protein affects the reaction [the compound results in increased apoptotic process], in Kidney Tubules, Proximal, Cell Line (PMID 35955783)
- [SB 203580 co-treated with 2-(4-morpholinyl)-8-phenyl-4H-1-benzopyran-4-one] inhibits the reaction [the compound results in increased apoptotic process], in Embryonic Stem Cells, Myocytes, Cardiac, Cells, Cultured (PMID 29993192)
- SB 203580 inhibits the reaction [the compound results in increased apoptotic process], in Embryonic Stem Cells, Myocytes, Cardiac, Cells, Cultured (PMID 29993192)
- [Sodium Selenite results in increased abundance of Selenium] inhibits the reaction [[the compound Chloride results in increased abundance of the compound] which results in increased apoptotic process], in Placenta, Cell Line, Tumor (PMID 35384129)
- TP53 protein affects the reaction [the compound results in increased apoptotic process], in Kidney Tubules, Proximal, Cell Line, Transformed (PMID 26912277)
- XAF1 protein affects the reaction [the compound results in increased apoptotic process], in HCT116 Cells (PMID 28507149)
- Acetylcysteine inhibits the reaction [[[the compound Chloride results in increased abundance of the compound] which affects ATP metabolic process] which results in decreased abundance of Adenosine Triphosphate], in Kidney Tubules, Proximal, Cell Line, Transformed (PMID 35413622)
- the compound affects ATP metabolic process, in Granulosa Cells, Cell Line, Tumor (PMID 38290317)
- [the compound affects ATP metabolic process] which results in decreased abundance of Adenosine Triphosphate, in Granulosa Cells, Cell Line, Tumor (PMID 38290317)
- [[the compound Chloride results in increased abundance of the compound] co-treated with [Mercuric Chloride results in increased abundance of Mercury]] promotes the reaction [[[sodium arsenite results in increased abundance of Arsenic] which affects ATP metabolic process] which results in decreased abundance of Adenosine Triphosphate], in Hep G2 Cells, Intracellular Space (PMID 33497711)
- [the compound Chloride results in increased abundance of the compound] which affects ATP metabolic process, in Hep G2 Cells, Intracellular Space (PMID 33497711)
- [the compound Chloride results in increased abundance of the compound] which affects ATP metabolic process, in Kidney Tubules, Proximal, Cell Line, Transformed (PMID 35413622)
- [[the compound Chloride results in increased abundance of the compound] which affects ATP metabolic process] which results in decreased abundance of Adenosine Triphosphate, in Hep G2 Cells, Intracellular Space (PMID 33497711)
- [[the compound Chloride results in increased abundance of the compound] which affects ATP metabolic process] which results in decreased abundance of Adenosine Triphosphate, in Kidney Tubules, Proximal, Cell Line, Transformed (PMID 35413622)
- [[the compound Chloride results in increased abundance of the compound] which results in increased autophagosome-lysosome fusion] which results in increased autolysosome, in A549 Cells (PMID 34481905)
- HMGA2 protein affects the reaction [[[the compound Chloride results in increased abundance of the compound] which results in increased autophagosome-lysosome fusion] which results in increased autolysosome], in A549 Cells (PMID 34481905)
- [the compound Chloride results in increased abundance of the compound] which results in increased autophagosome-lysosome fusion, in A549 Cells (PMID 34481905)
- [the compound Chloride results in increased abundance of the compound] which results in increased autophagy, in A549 Cells (PMID 36336208)
- [the compound Chloride results in increased abundance of the compound] which results in increased autophagy, in Embryo, Mammalian, Lung, Fibroblasts, Cell Line (PMID 36336208)
- [the compound co-treated with 2,2',4,4'-tetrabromodiphenyl ether] results in increased bleb assembly, in Kidney Tubules, Cell Line (PMID 37357614)
- [the compound co-treated with 2,2',4,4'-tetrabromodiphenyl ether] results in increased bleb assembly, in HEK293 Cells (PMID 37357614)
- the compound results in increased bleb assembly, in Kidney Tubules, Cell Line (PMID 37357614)
- the compound results in increased bleb assembly, in HEK293 Cells (PMID 37357614)
- the compound affects blood vessel diameter maintenance, in Femoral Artery (PMID 29685964)
- the compound results in decreased bone mineralization, in Bone and Bones (PMID 22151692)
- the compound affects bone remodeling, in Plasma (PMID 30848671)
- the compound results in increased bone resorption, in Bone and Bones (PMID 18560534, 22151692)
- [the compound Chloride results in increased abundance of the compound] which results in decreased branching involved in mammary gland duct morphogenesis, in Mammary Glands, Human, Cells, Cultured (PMID 29741670)
- [TF gene SNP affects cadmium ion homeostasis] which affects the abundance of the compound, in Placenta (PMID 34666587)
- [Sodium, Dietary results in increased cadmium ion transport] which results in increased abundance of the compound, in Blood (PMID 23238610)
- the compound affects calcium channel activity, in Embryonic Stem Cells, Myocytes, Cardiac, Cells, Cultured (PMID 29993192)
- the compound affects calcium ion homeostasis, in Urine (PMID 23497059)
- [the compound Chloride results in increased abundance of the compound] which affects carboxylic acid metabolic process, in THP-1 Cells, Macrophages (PMID 32917723)
- [[the compound Chloride results in increased abundance of the compound] which affects carboxylic acid metabolic process] which results in increased abundance of 3-phosphoglycerate, in THP-1 Cells, Macrophages (PMID 32917723)
- [[the compound Chloride results in increased abundance of the compound] which affects carboxylic acid metabolic process] which results in increased abundance of Phosphoenolpyruvate, in THP-1 Cells, Macrophages (PMID 32917723)
- PPARG protein inhibits the reaction [[[the compound Chloride results in increased abundance of the compound] which affects carboxylic acid metabolic process] which results in increased abundance of 3-phosphoglycerate], in THP-1 Cells, Macrophages (PMID 32917723)
- 2-(4-morpholinyl)-8-phenyl-4H-1-benzopyran-4-one inhibits the reaction [the compound affects cardiac muscle cell action potential], in Embryonic Stem Cells, Myocytes, Cardiac, Cells, Cultured (PMID 29993192)
- the compound affects cardiac muscle cell action potential, in Embryonic Stem Cells, Myocytes, Cardiac, Cells, Cultured (PMID 29993192)
- SB 203580 inhibits the reaction [the compound affects cardiac muscle cell action potential], in Embryonic Stem Cells, Myocytes, Cardiac, Cells, Cultured (PMID 29993192)
- [the compound Chloride results in increased abundance of the compound] which results in increased cell-cell adhesion, in Bronchi, Epithelial Cells, Cell Line, Transformed (PMID 36671501)
- [the compound Chloride results in increased abundance of the compound] which results in increased cell-cell adhesion, in HEK293 Cells (PMID 36671501)
- [the compound Chloride results in increased abundance of the compound] which results in decreased cell-cell signaling, in Prostate, Epithelial Cells, Cell Line (PMID 28176351)
- GJA1 protein affects the reaction [[the compound Chloride results in increased abundance of the compound] which results in decreased cell-cell signaling], in Prostate, Epithelial Cells, Cell Line (PMID 28176351)

Compound: Cadmium (MeSH D002104)
